Triosephosphate isomerase (gene TPIA, UniProt A6LFF0, HMDBP13306); also called TIM, TPI, Triose-phosphate isomerase

Organism: Parabacteroides distasonis ATCC 8503
EC: 5.3.1.1
Specific function: Involved in the gluconeogenesis. Catalyzes stereospecifically the conversion of dihydroxyacetone phosphate (DHAP) to D-glyceraldehyde-3-phosphate (G3P).
Domains: TIM (PF00121)

Reactions
Glyceraldehyde 3-phosphate = Dihydroxyacetone phosphate (experimental data; R01015)

Pathways
Biosynthesis of amino acids (map01230); Biosynthesis of secondary metabolites (map01110); Carbon metabolism (map01200); Fructose and mannose metabolism (map00051); gluconeogenesis; glycolysis; Glycolysis / Gluconeogenesis (map00010); Inositol phosphate metabolism (map00562); Microbial metabolism in diverse environments (map01120)

Gene Ontology
Biological process: glycolysis; gluconeogenesis
Cellular component: cytoplasm
Molecular function: triose-phosphate isomerase activity

References
PMID 17579514